4-methyl-5(β-hydroxyethyl)thiazole salvage

Organism: Saccharomyces cerevisiae S288C
Source: YeastCyc 27.5

Identifier: PWY-7353
Synonyms: HET-salvage (yeast)
Pathway class: Thiamine Diphosphate Salvage
Linked pathways: thiamine phosphate -> thiamine diphosphate biosynthesis IV (eukaryotes)
Evidence: experimental
References: PMID 19348578, 18161008, 7982968

Summary:
The biosynthesis of the vitamin B1 thiamine in fungi and plants involves the formation of two main compounds, i.e. 4-methyl-5-(2-phosphooxyethyl)thiazole and 4-amino-2-methyl-5-(diphosphomethyl)pyrimidine originating from independent pathway branches (see thiamine diphosphate biosynthesis IV (eukaryotes)) [PMID 19348578]. The biosynthesis of thiamine and its active derivate thiamine diphosphate which serves as cofactor for a plethora of enzymes being essential in amino acid and carbohydrate metabolism has been investigated in great detail in bacteria (see for example thiamine diphosphate biosynthesis I (E. coli)). Less is known about the pathway in fungi, e.g. Saccharomyces cerevisiae but considerable progress has been made over the last decade (reviewed in [PMID 18161008]). 

Besides the de novo biosynthesis of thiamine yeasts are known to employ additional salvage pathways which enables them to re-utilize degradation products of thiamine (see thiamin salvage IV) and e.g. 4-methyl-5-(2-phosphooxyethyl)thiazole either from endogenous processes or through uptake from the environment [PMID 18161008]. The salvage of 5-(2-hydroxyethyl)-4-methylthiazole (this pathway) (see also the bacterial thiamine salvage II) is possible through the enzymatic action of the bifunctional TMP diphosphorylase/hydroxyethylthiazole kinase (THI6) [PMID 8394314]. Utilizing mutants deficient in either the hydroxyethylthiazole kinase or the TMP diphosphorylase activity it could be shown that yeast with a defect in the hydroxyethylthiazole kinase activity was still able to grow on thiamine free medium. That indicates that 5-(2-hydroxyethyl)-4-methylthiazole is not an essential intermediate for the de novo synthesis of thiamine. Instead, the hydroxyethylthiazole kinase activity is rather involved in the salvage of 5-(2-hydroxyethyl)-4-methylthiazole which may occur within or outside the yeast cell as a degradation product from thiamine or other intermediates [PMID 7982968].

Reaction steps:
1. ATP + 5-(2-hydroxyethyl)-4-methylthiazole => H+ + ADP + 4-methyl-5-(2-phosphooxyethyl)thiazole (EC 2.7.1.50; THIAZOLSYN3-RXN)
   enzyme: hydroxyethylthiazole kinase, encoded by THI6 (YPL214C); inhibited by 2-amino-4-methyl-5-hydroxyethylthiazole (competitive), p-chloromercuribenzoate; Km 5-(2-hydroxyethyl)-4-methylthiazole 5.7 µM, ATP 790 µM; evidence: experimental, PMID 8394314, 7982968
2. 4-methyl-5-(2-phosphooxyethyl)thiazole + 4-amino-2-methyl-5-(diphosphomethyl)pyrimidine + H+ => thiamine phosphate + diphosphate (EC 2.5.1.3; THI-P-SYN-RXN)
   enzyme: TMP diphosphorylase, encoded by THI6 (YPL214C); inhibited by p-chloromercuribenzoate; evidence: experimental, PMID 8394314, 7982968

Genes (1): THI6
